MNXR162419: Pravastatin efflux into lumen for excretion into feces

Reaction: pravastatin sodium (MNXM160467) [side 1] + H(+) (MNXM1) [side 2] + ADP (MNXM40333) [side 2] + phosphate (MNXM9) [side 2] = pravastatin sodium (MNXM160467) [side 2] + ATP (MNXM3) [side 2] + H2O (WATER) [side 2]
Mass and charge balanced. Transport between compartments.
Compounds:
- pravastatin sodium (MNXM160467; chebi:8361), C23H35NaO7, charge 0, SMILES CC[C@H](C)C(=O)O[C@H]1C[C@H](O)C=C2C=C[C@H](C)[C@H](CC[C@@H](O)C[C@@H](O)CC(=O)[O-])[C@H]21.[Na+]
- H(+) (MNXM1; mnx:PROTON), H, charge 1, SMILES [H+]
- ADP (MNXM40333; chebi:456216), C10H12N5O10P2, charge -3, SMILES NC1=NC=NC2=C1N=CN2[C@@H]1O[C@H](COP(=O)([O-])OP(=O)([O-])[O-])[C@@H](O)[C@H]1O
- phosphate (MNXM9; chebi:43474), HO4P, charge -2, SMILES [H]OP(=O)([O-])[O-]
- ATP (MNXM3; chebi:30616), C10H12N5O13P3, charge -4, SMILES NC1=NC=NC2=C1N=CN2[C@@H]1O[C@H](COP(=O)([O-])OP(=O)([O-])OP(=O)([O-])[O-])[C@@H](O)[C@H]1O
- H2O (WATER; mnx:WATER), H2O, charge 0, SMILES [H]O[H]

The same reaction in each source database:
- BiGG PVSATPtu (Pravastatin efflux into lumen for excretion into feces): ADP C10H12N5O10P2 [cytosol] + H+ [cytosol] + Phosphate [cytosol] + Pravastatin [extracellular] = ATP C10H12N5O13P3 [cytosol] + H2O H2O [cytosol] + Pravastatin [cytosol]
